A KEGG ortholog group

Name of this ortholog: E3 ubiquitin-protein ligase Arkadia
KEGG ortholog K10635
Symbol: RNF111
EC: 2.3.2.27

[Genes in model organisms]
- Homo sapiens (human): RNF111
- Mus musculus (house mouse): Rnf111
- Drosophila melanogaster (fruit fly): CG6923
- Rattus norvegicus (rat): Rnf111
